Reaction: acetyl-CoA + Carboxybiotin-carboxyl-carrier protein = malonyl-CoA + Holo-[carboxylase]
Mass and charge balanced.
Compounds:
- acetyl-CoA (MNXM1104266; chebi:57288), C23H34N7O17P3S, charge -4, SMILES CC(=O)SCCNC(=O)CCNC(=O)[C@H](O)C(C)(C)COP(=O)([O-])OP(=O)([O-])OC[C@H]1O[C@@H](N2C=NC3=C2N=CN=C3N)[C@H](O)[C@@H]1OP(=O)([O-])[O-]
- Carboxybiotin-carboxyl-carrier protein (MNXM738259; keggC:C04419), C18H26N5O6S*2, charge -1, SMILES [*]NC(=O)[C@H](CCCCNC(=O)CCCC[C@@H]1SCC2C1NC(=O)N2C(=O)[O-])NC([*])=O
- malonyl-CoA (MNXM1106093; chebi:57384), C24H33N7O19P3S, charge -5, SMILES CC(C)(COP(=O)([O-])OP(=O)([O-])OC[C@H]1O[C@@H](N2C=NC3=C2N=CN=C3N)[C@H](O)[C@@H]1OP(=O)([O-])[O-])[C@@H](O)C(=O)NCCC(=O)NCCSC(=O)CC(=O)[O-]
- Holo-[carboxylase] (MNXM96075; keggC:C06250), C17H27N5O4S*2, charge 0, SMILES [*]NC(=O)[C@H](CCCCNC(=O)CCCC[C@@H]1SCC2NC(=O)NC21)NC([*])=O

The same reaction in each source database:
- KEGG: Acetyl-CoA + Carboxybiotin-carboxyl-carrier protein <=> Malonyl-CoA + Holo-[carboxylase]
- ModelSEED: Acetyl-CoA + Carboxybiotin-carboxyl-carrier protein = Malonyl-CoA + Holo-[carboxylase]

Names: carboxybiotin-carboxyl-carrier-protein:acetyl-CoA carboxytransferase; Acetyl-CoA:carbon-dioxide ligase (ADP-forming); R04386; acetyl-CoA carboxylase (biotin-dependent); R_ACCOAC; acetyl-CoA carboxytransferase; acetyl-CoA carboxylase
EC numbers: 2.1.3.15 (acetyl-CoA carboxytransferase); 6.4.1.2 (acetyl-CoA carboxylase)
Source identifiers: KEGG R04386, ModelSEED rxn06673, ModelSEED rxn34705
MetaNetX MNXR152741
